UMP biosynthesis via salvage pathway in Rhodospirillum centenum (strain ATCC 51521 / SW)

Class: Pyrimidine metabolism

Sub-pathway: UMP from uracil
Step 1 of 1: Uracil phosphoribosyltransferase, gene upp (RC1_3121), UniProt B6IW12, EC 2.4.2.9
  UMP + diphosphate = 5-phospho-alpha-D-ribose 1-diphosphate + uracil [RHEA:13017]
  Cofactors: Mg(2+)
  Regulation: Allosterically activated by GTP.
  Evidence for the pathway: by sequence model
